Organism: Homo sapiens
Source: DisGeNet, disease

Members (5):
1. CCDC88C, CRPPA, HYDIN, IFT122, SIN3A

Category: Hydrocephalus Ex-Vacuo